Actg2 (MGI:MGI:104589)
GO-CAM causal activity model. Organism: Mus musculus.

Other statements:
- Actg2 (located in cell periphery) [direct assay: PMID 12040017]